Relations of Homo sapiens ARHGAP31 in PhosphoSitePlus, through Pathway Commons

ARHGAP31 has its phosphorylation controlled by RPS6KA1 [PMID 20071362, 22424773, 22617229, 23312004, 23749302, 23911959 and 7 more].